Reaction: Glucose 6-phosphate + Nicotinamide hypoxanthine dinucleotide phosphate <-> H+ + 6-Phospho-D-glucono-1,5-lactone + deamino-NADPH (SABIO-RK)

Homo sapiens: glucose-6-phosphate dehydrogenase (EC 1.1.1.49). Source: Kinetic properties of human placental glucose-6-phosphate dehydrogenase (PMID 11311853).
  Glucose 6-phosphate + Nicotinamide hypoxanthine dinucleotide phosphate => deamino-NADPH + 6-Phospho-D-glucono-1,5-lactone + H+; tissue placenta; rate law Michaelis-Menten; pH 7.4, 37 °C; concentration(Nicotinamide hypoxanthine dinucleotide phosphate) 4e-05 to 0.0012 M, kcat/Km(Nicotinamide hypoxanthine dinucleotide phosphate) 4.8e+06 M^-1 s^-1, Km(Nicotinamide hypoxanthine dinucleotide phosphate) 2.05e-05 ± 5.5e-06 M, Vmax 0.0004833 mol s^-1 g^-1, concentration(Glucose 6-phosphate) 0.0003 to 0.0006 M, kcat 98 s^-1